Gene interaction pathways and their regulation in cancer
Prediction of Distant Metastases in Patients with Kidney Cancer Based on Gene Expression and Methylation Analysis. Natalya Apanovich, et al. Diagnostics (Basel). 2023 Jul;13(13). PMC10340761, F4

Schematic representation of gene interaction pathways and their regulation in cancer. (A). HIF1 regulation of gene expression under hypoxia. (B). miRNAs regulating the PI3K/AKT signaling pathway in cancer

Candidate Homo sapiens genes, from OCR of the figure and alias matching: CA9, EGLN3, BHLHE41, COXFA4L2
